A compound

Properties:
* Formula: C15H22O3
* Exact mass: 250.1569
* Mol weight: 250.33

Classification:
* Phytochemical compounds > Terpenoids > Sesquiterpenoids (C15) > Farnesenes

Name of this compound: Warburganal
KEGG compound C09748

Cross-references:
* CAS: 62994-47-2
* PubChem: 11936
* KNApSAcK: C00003202
* NIKKAJI: J20.201K
